MECOM: pathway-derived functional interactions
Reactome functional interaction network. Organism: Homo sapiens.

MECOM inhibits (-) and is acted on by [activation, inhibition] ATF2, EGR1, MAF1, PPARG, TP53.
MECOM is acted on by [expression control] CTBP2, FOXA1.
MECOM is functionally linked, without direction, to [same reaction] CHD3, CHD4, HDAC1, HDAC2, HDAC3, HDAC5, HDAC7, JUN, MBD3, MTA1, MTA2, MTA3, NR2E1, RBBP4, RBBP7, SALL4, SNAI1, SNAI2.